MIBiG BGC0002973: Lobophorin B, Lobophorin A

Organism: Streptomyces  sp. CB09030 (NCBI taxon 2913412)
Biosynthetic class: PKS, Type I
Locus: ASM2282770v1, positions 4329164-4544509. Evidence linking the locus to the compound: Correlation of genomic and metabolomic data [doi:10.3390/molecules28083597, PMID 37110828]
Annotation: completeness partial, quality high, entry retired (validation failed).

Antismash predicted region = 4,329,164 4,544,509 for lobophorin A BGC

Compounds
- Lobophorin B: C61H90N2O21, 1186.6036 Da; class Macrocyclic polyketide; SMILES C[C@@H]1C[C@H]([C@H]([C@H]2[C@H]1[C@@]3([C@H](C=C2)C(=CCC(C(=C[C@@H]4C=C([C@H](CC45C(=O)C(=C3O)C(=O)O5)C)CO)C)O[C@H]6C[C@@]([C@@H]([C@@H](O6)C)NC(=O)OC)(C)[N+](=O)[O-])C)C)O[C@@H]7C[C@H]([C@H]([C@@H](O7)C)O)O[C@@H]8C[C@H]([C@H]([C@@H](O8)C)O[C@@H]9C[C@H]([C@H]([C@@H](O9)C)OC)O)O)C; structure evidence: NMR [doi:10.3390/molecules28083597]; database ids npatlas:NPA011650
- Lobophorin A: C61H92N2O19, 1156.6294 Da; class Macrocyclic polyketide; SMILES COC(=O)N[C@@H]1[C@H](C)O[C@@H](OC2C/C=C(/C)[C@H]3C=C[C@@H]4[C@H]([C@H](C)C[C@@H](C)[C@H]4O[C@@H]4C[C@@H](O[C@@H]5C[C@@H](O)[C@@H](O[C@@H]6C[C@@H](O)[C@@H](OC)[C@H](C)O6)[C@H](C)O5)[C@@H](O)[C@H](C)O4)[C@@]3(C)/C(O)=C3/C(=O)OC4(C[C@H](C)C(CO)=C[C@H]4/C=C/2C)C3=O)C[C@@]1(C)N; structure evidence: NMR [doi:10.3390/molecules28083597]; database ids npatlas:NPA029030

References: doi:10.3390/molecules28083597, PMID 37110828